cys-1D-myo-inositol 2-deoxy-D-glucopyranoside (cpd15938) in ModelSEED biochemistry

formula C15H29N2O11S, charge 1, mass 445.0

BiGG cigam

Formed in:
- ATP + L-Cysteine + 1D-myo-inositol 2-deoxy-D-glucopyranoside <=> PPi + AMP + H+ + cys-1D-myo-inositol 2-deoxy-D-glucopyranoside (rxn10813)
Consumed in:
- Acetyl-CoA + cys-1D-myo-inositol 2-deoxy-D-glucopyranoside <=> CoA + H+ + mycothiol (reduced) (rxn10796)